Organism: Escherichia coli K-12 MG1655
Location: Cell inner membrane; Multi-pass membrane protein
General function: Involved in transporter activity
Specific function: Probably part of the binding-protein-dependent transport system ycjNOP. Probably responsible for the translocation of the substrate across the membrane

Gene Ontology:
Component: cell part; membrane
Function: transporter activity
Process: establishment of localization; transport

References:
PMID 9097039, PMID 9278503, PMID 15919996, PMID 16738553

Protein: Inner membrane ABC transporter permease protein ycjP (ycjP, b1312, UniProt P77716)